Organism: Desulfatibacillum aliphaticivorans

Sub-pathway: (R)-pantoate from 3-methyl-2-oxobutanoate
Step 1 of 2: 3-methyl-2-oxobutanoate hydroxymethyltransferase, gene panB (Dalk_1777), UniProt B8FFR9, EC 2.1.2.11
  (6R)-5,10-methylene-5,6,7,8-tetrahydrofolate + 3-methyl-2-oxobutanoate + H2O = 2-dehydropantoate + (6S)-5,6,7,8-tetrahydrofolate [RHEA:11824]
  Cofactors: Mg(2+)
  Location: Cytoplasm
  Evidence for the pathway: by sequence model

Sub-pathway: (R)-pantothenate from (R)-pantoate and beta-alanine
Step 1 of 1: Pantothenate synthetase, gene panC (Dalk_3254), UniProt B8FJ17, EC 6.3.2.1
  (R)-pantoate + beta-alanine + ATP = (R)-pantothenate + AMP + diphosphate + H(+) [RHEA:10912]
  Location: Cytoplasm
  Function: Catalyzes the condensation of pantoate with beta-alanine in an ATP-dependent reaction via a pantoyl-adenylate intermediate.
  Evidence for the pathway: by sequence model

Pathway: (R)-pantothenate biosynthesis (cofactor biosynthesis) in Desulfatibacillum aliphaticivorans.
